iECs_1301: Benzoate degradation
Organism: Escherichia coli O157:H7 str. Sakai
1 reaction and 1 gene.

1. 3-oxoadipyl-CoA thiolase (3OXCOAT), EC 2.3.1.16, 2.3.1.174
   CoA + 3-Oxoadipyl-CoA -> Acetyl-CoA + Succinyl-CoA  (cytosol)
   Genes: ECs3701
   Rhea 19482, 19483; KEGG R00829; MetaNetX MNXR94967